Spermidine biosynthesis in Xanthomonas euvesicatoria pv. vesicatoria (strain 85-10) (Xanthomonas campestris pv. vesicatoria)

Class: Amine and polyamine biosynthesis

Sub-pathway: spermidine from putrescine
Step 1 of 1: Polyamine aminopropyltransferase, gene speE (XCV4039), UniProt Q3BN93, EC 2.5.1.16
  S-adenosyl 3-(methylsulfanyl)propylamine + putrescine = S-methyl-5'-thioadenosine + spermidine + H(+) [RHEA:12721]
  Location: Cytoplasm
  Evidence for the pathway: by sequence model
